Neuronal acetylcholine receptor subunit beta-2 (gene CHRNB2, UniProt P17787, HMDBP12044, locus 1q21.3)

Organism: Homo sapiens
General function: Involved in neurotransmitter receptor activity
Specific function: After binding acetylcholine, the AChR responds by an extensive change in conformation that affects all subunits and leads to opening of an ion-conducting channel across the plasma membrane

Associated metabolites:
Ethanol (PMID 23641218, 19270242)

Pathways:
3-Methylthiofentanyl Action Pathway (SMP00679); Alfentanil Action Pathway (SMP00413); Alvimopan Action Pathway (SMP00685); Anileridine Action Pathway (SMP00674); Benzocaine Action Pathway (SMP00392); Bupivacaine Action Pathway (SMP00393); Buprenorphine Action Pathway (SMP00684); Carfentanil Action Pathway (SMP00414); Chloroprocaine Action Pathway (SMP00394); Citalopram Action Pathway (SMP00424); Cocaine Action Pathway (SMP00395); Codeine Action Pathway (SMP00405); Desipramine Action Pathway (SMP00423); Dezocine Action Pathway (SMP00676); Dibucaine Action Pathway (SMP00396); Dihydromorphine Action Pathway (SMP00689); Dimethylthiambutene Action Pathway (SMP00680); Diphenoxylate Action Pathway (SMP00675); Escitalopram Action Pathway (SMP00425); Ethylmorphine Action Pathway (SMP00681); Fentanyl Action Pathway (SMP00415); Fluoxetine Action Pathway (SMP00426); Heroin Action Pathway (SMP00407); Hydrocodone Action Pathway (SMP00411); Hydromorphone Action Pathway (SMP00410); Imipramine Action Pathway (SMP00422); Ketobemidone  Action Pathway (SMP00690); Levallorphan Action Pathway (SMP00683); Levobupivacaine Action Pathway (SMP00397); Levomethadyl Acetate Action Action Pathway (SMP00677); Levorphanol Action Pathway (SMP00673); Lidocaine (Local Anaesthetic) Action Pathway (SMP00398); Mepivacaine Action Pathway (SMP00399); Methadone Action Pathway (SMP00408); Methadyl Acetate Action Pathway (SMP00678); Morphine Action Pathway (SMP00406); Nalbuphine Action Pathway (SMP00691); Naloxone Action Pathway (SMP00688); Naltrexone Action Pathway (SMP00687); Nicotine Action Pathway (SMP00431); Nicotine Metabolism Pathway (SMP00628); Oxybuprocaine Action Pathway (SMP00400); Oxycodone Action Pathway (SMP00409); Oxymorphone Action Pathway (SMP00412); Pentazocine Action Pathway (SMP00686); Prilocaine Action Pathway (SMP00401); Procaine Action Pathway (SMP00402); Proparacaine Action Pathway (SMP00403); Propoxyphene Action Pathway (SMP00672); Remifentanil Action Pathway (SMP00416); Ropivacaine Action Pathway (SMP00404); Sufentanil Action Pathway (SMP00417); Tramadol Action Action Pathway (SMP00671)